Caption: C13 Side-chain Construction and Implementation.
Paper: The Early Stages of Taxol Biosynthesis: An Interim Report on the Synthesis and Identification of Early Pathway Metabolites. Jennifer Guerra-Bubb, et al. Nat Prod Rep. ;29(6):683-696. PMC3373433, SF23
Pathway figure: C13 Side-chain Construction and Implementation
